1-ethynylpyrene
Homo sapiens, Comparative Toxicogenomics Database, MeSH C042881

Interactions in context:
- 1-ethynylpyrene binds to and results in decreased activity of CYP1B1 protein (PMID 19563207)
